Pathway figure: Interaction network of the noncanonical NFKB signaling pathway
Paper: Expanding the Interactome of the Noncanonical NF-κB Signaling Pathway. Katharina L. Willmann, et al. J Proteome Res. 2016 Sep 2;15(9):2900-2909. PMC5295629, Figure 2
Automatic matches of the figure's words to Homo sapiens gene names (unchecked): USO1, RANBP2, TROAP, KTN1, SEC16A, GOLIM4, DCAF7, HOMER1, HIP1, BIRC2, BIRC3, FYCO1, NUMA1, RGPD3, ETV6, PRPF19, XIAP, DIABLO, KLHL22, SNAP29, TRAF5, MAZ, FBXO28, HTRA2, DYRK1A, SPAG5, GOLGA3, USP9X, FNTA, FKBP5, ACSL3, TBK1, TRAF2, TRAF3, PHGDH, HNRNPAB, HSPD1, FAR1, FNTB, FBXW7, ANKRD34B, REL, PGAM5, PRDX4, TRAP1, TRIM28, RELA, NFKB1, RAB11FIP5, RHOT2, DNAJA1, FKBP8, SLC25A11, DNAJA3, HNRNPM, NOP58, LAS1L, SLC25A12, RCN2, CALU, MCM3, NOP56, ZC3H18, SFXN4, SLC25A13, GLUD1, EMD, HSP90AA1, HLA-A, HLA-B, RPL17, RPL10, RPL24, HSP90AB2P, HSP90AB4P, RPL19, RPS6, RPS9, HLA-C, HSP90AA4P, CDC37, PTMS, TNF

Caption: Interaction network of the noncanonical NF-κB signaling pathway. (A) Proteins shown were identified by LC–MS. Edge (line) thickness and edge transparency represent the CRAPome FC-A score. Red edges indicate novel interactions, and gray edges indicate known interactions. SH-tagged proteins, proteasomal machinery proteins, ribosomal proteins, and mitochondrial-localizing proteins are colored yellow, dark-blue, green, and red, respectively. Ubiquitination/deubiquitination machinery proteins, kinases/phosphatases, and transcription factors are framed in blue, red, and purple, respectively. Asterisks denote proteins that cause primary immunodeficiency phenotypes in humans when mutated. (B) Gene Ontology term enrichment analysis using DAVID functional annotation clustering. Selected clusters are shown.
